Notch signaling in vulval development
Caenorhabditis elegans pathway, WikiPathways WP2220
Classified as: Notch signaling pathway

Notch/LIN-12 signaling in the patterning the vulva and uterus. Based on Fig 8 here: http://www.wormbook.org/chapters/www_vulvaldev/vulvaldev.pdf

Interactions (the order is not curated; it follows the arrows of the diagram):
1. (LAG-2, APX-1, DSL-1) leads to LIN-12
2. LIN-12 leads to LAG-1
3. LAG-1 leads to (ark-1, lip-1, lst-1, lst-2, lst-3 (ccar-1), lst-4)

Genes and proteins (11): lag-2, apx-1, dsl-1, lin-12, lag-1, ark-1, lip-1, lst-1, lst-2, ccar-1, lst-4

Diagram labels: LIGAND; RECEPTOR; TRANSCRIPTIONAL REGULATOR; TARGET GENES
Literature for components:
- LAG-2: PMID 18050418
- APX-1: PMID 18050418
- DSL-1: PMID 18050418
- LIN-12: PMID 18050418
- LAG-1: PMID 18050418
- ark-1: PMID 18050418
- lip-1: PMID 18050418
- lst-1: PMID 18050418
- lst-2: PMID 18050418
- lst-3 (ccar-1): PMID 18050418
- lst-4: PMID 18050418
References:
- Sternberg PW (2005) Vulval development. WormBook. PMID 18050418